An enzyme

## Reactions in KEGG
- ATP + H2O <=> AMP + Diphosphate (R00087)
- ATP + L-Glutamine <=> AMP + Diphosphate + alpha-Amino-gamma-cyanobutanoate (R13610)
- L-Glutamine + AMP <=> (2S)-5-[(5'-Adenylyl)oxy]-5-imino-2-aminopentanoate + H2O (R13608)
- (2S)-5-[(5'-Adenylyl)oxy]-5-imino-2-aminopentanoate <=> alpha-Amino-gamma-cyanobutanoate + AMP (R13609)

The enzyme described above: 3-cyano-L-homoalanine synthase
EC 4.2.1.186
Also called: nitB (gene name); artA (gene name)

## Orthologs
- 3-cyano-L-homoalanine synthase (nitB, artA, K28717)
